dibenzheptropine
Homo sapiens, Comparative Toxicogenomics Database, MeSH C100220

Dibenzheptropine results in decreased activity of protein:
- KCNH2 (PMID 28551711)
